Receptor: RAP2.12
Organism: Arabidopsis thaliana

Ligands in cell-cell communication lists:
ACBP1 (Acyl-CoA-binding domain-containing protein 1): listed by PlantPhoneDB; from STRING; from IntAct
CYS2 (Cysteine proteinase inhibitor 2): listed by PlantPhoneDB; from STRING